Organism: Mus musculus
Source: UbiBrowser, known E3 ligase substrates

Substrates (1):
- Slc7a11 (solute carrier family 7 (cationic amino acid transporter, y+ system), member 11): PMID 33869196

E3 family: RING
E3 ubiquitin ligase: Trim26 (tripartite motif-containing 26)
